PAPOLA: innate immunity interactions
Curated in InnateDB. Organism: Homo sapiens.

PAPOLA interacts with Stat3 (physical association). pull down, epithelial cell, embryonic kidney cell line, PMID 24013128